# flagellar biosynthesis repressor protein FlbT
KEGG ortholog K06601
Symbol: flbT

Functional classification
  KEGG Orthology (KO) > Brite Hierarchies > Protein families: signaling and cellular processes > Bacterial motility proteins
  Bacterial motility proteins > Flagellar system > Flagellar assembly proteins > Others

Cross-references
  COG: COG5443

References
  Anderson PE and Gober JW. FlbT, the post-transcriptional regulator of flagellin synthesis in Caulobacter crescentus, interacts with the 5' untranslated region of flagellin mRNA. Mol Microbiol 38:41-52 (2000) doi:10.1046/j.1365-2958.2000.02108.x
